One subsystem of OptFlux repository model iRsp1095, a genome-scale metabolic model of an organism that the file does not name: 9 reactions.

1. RXN1409
   Chorismate => 4-Hydroxybenzoate + Pyruvate  (cytosol)

2. 4-hydroxybenzoate polyprenyltransferase
   all-trans-Octaprenyldiphosphate + 4-Hydroxybenzoate => Diphosphate + 3-Octaprenyl-4-hydroxybenzoate  (cytosol)

3. 3-octaprenyl-4hydroxybenzoate decarboxylase/carboxy-lyase
   3-Octaprenyl-4-hydroxybenzoate + H => 2-Octaprenylphenol + CO2  (cytosol)

4. 2-octaprenylphenol hydroxylase
   2-Octaprenylphenol + H + NADPH + Oxygen => 2-Octaprenyl-6-hydroxyphenol + H2O + NADP  (cytosol)

5. 3-demethylubiquinone-9 3-methyltransferase
   2-Octaprenyl-6-hydroxyphenol + S-Adenosyl-L-methionine <=> 2-Octaprenyl-6-methoxyphenol + S-Adenosyl-L-homocysteine  (cytosol)

6. 2-octaprenyl-6-methoxy-1,4-benzoquinone methylase / demethylmenaquinone methyltransferase
   2-Octaprenyl-6-methoxy-1,4-benzoquinone + S-Adenosyl-L-methionine <=> S-Adenosyl-L-homocysteine + 2-Octaprenyl-3-methyl-6-methoxy-1,4-benzoquinone  (cytosol)

7. 3-demethylubiquinone-9 3-methyltransferase
   S-Adenosyl-L-methionine + 2-Octaprenyl-3-methyl-5-hydroxy-6-methoxy-1,4-benzoquinone <=> Ubiquinone + S-Adenosyl-L-homocysteine  (cytosol)

8. 2-octaprenyl-3-methyl-6-methoxy-1,4-benzoquinol hydroxylase / 2-octaprenyl-6-methoxyphenol hydroxylase
   H + 2-Octaprenyl-3-methyl-6-methoxy-1,4-benzoquinone + NADPH + Oxygen => 2-Octaprenyl-3-methyl-5-hydroxy-6-methoxy-1,4-benzoquinone + H2O + NADP  (cytosol)

9. 2-octaprenyl-3-methyl-6-methoxy-1,4-benzoquinol hydroxylase / 2-octaprenyl-6-methoxyphenol hydroxylase
   2-Octaprenyl-6-methoxyphenol + NADPH + Oxygen => 2-Octaprenyl-6-methoxy-1,4-benzoquinone + H + H2O + NADP  (cytosol)

Subsystem: Ubiquinone and other terpenoid-quinone biosynthesis